Organism: Escherichia coli O8 (strain IAI1)

Member: 7-cyano-7-deazaguanine synthase, gene queC (ECIAI1_0448), UniProt B7M3T7, EC 6.3.4.20
  7-carboxy-7-carbaguanine + NH4(+) + 2 ATP => 7-cyano-7-carbaguanine + 2 AMP + 2 diphosphate + 2 H(+) [RHEA:27982]
  7-carboxy-7-carbaguanine + ATP + H(+) => 7-carboxyadenylyl-7-carbaguanine + diphosphate [RHEA:85175]
  7-carboxyadenylyl-7-carbaguanine + NH4(+) => 7-amido-7-carbaguanine + AMP + 2 H(+) [RHEA:85179]
  7-amido-7-carbaguanine + ATP => 7-iminomethyladenylyl-7-carbaguanine + diphosphate [RHEA:85183]
  7-iminomethyladenylyl-7-carbaguanine => 7-cyano-7-carbaguanine + AMP + H(+) [RHEA:85187]
  Cofactors: Zn(2+)
  Function: Catalyzes the ATP-dependent conversion of 7-carboxy-7-deazaguanine (CDG) to 7-cyano-7-deazaguanine (preQ(0)).
  Evidence for the pathway: by sequence model

Pathway: 7-cyano-7-deazaguanine biosynthesis (purine metabolism) in Escherichia coli O8 (strain IAI1).
